Organism: Homo sapiens
Source: CORUM
Cell line: COS cells
Purification: anti tag coimmunoprecipitation
Reference: PMID 11278251

Subunits (2):
- SMAD7 (SMAD family member 7): Mothers against decapentaplegic homolog 7
- SMURF1 (SMAD specific E3 ubiquitin protein ligase 1): E3 ubiquitin-protein ligase SMURF1

Complex: Ubiquitin E3 ligase (SMAD7, SMURF1)
SMAD7 associates with SMURF1 in the nucleus and is exported to the cytoplasm.
Synonyms: SMAD7-SMURF1 complex
Functions: protein binding; nucleus; cytoplasm; ubiquitin-dependent protein catabolic process; protein ubiquitination; proteasome-mediated ubiquitin-dependent protein catabolic process
